O1a-O1a:*-Z:C1y-C1y; O1a-O2a:*-C1y:C1y-C1y
KEGG reaction class RC00452 (atom-type changes at the reaction centre, the different atoms and the matched atoms)

Substrate-product pairs:
- D-Galactose / Galactan

Reactions:
- Galactan + H2O <=> D-Galactose + Galactan (R01105)

Pathways:
- Galactose metabolism (rn00052)

Orthologs:
- beta-galactosidase [EC:3.2.1.23] (K01190)
- beta-galactosidase [EC:3.2.1.23] (K12308)
